Pathway figure: Mitochondrial proteins and the ubiquitin-proteasome system
Paper: Quality Control of Mitochondrial Proteostasis. Michael J. Baker, et al. Cold Spring Harb Perspect Biol. 2011 Jul;3(7):a007559. PMC3119916, F4

Caption: Mitochondrial proteins and the ubiquitin-proteasome system. Following their synthesis in the cytosol, mitochondrial precursor proteins follow two pathways. The first (bold line) ensures that the precursor protein is efficiently targeted to the translocase of the outer membrane (TOM). Some proteins that reside in the mitochondrial OM can be ubiquitinated (Ub) by a cascade of E1, E2, and E3 enzymes and subsequently turned over in an ubiquitin-proteasome-dependent pathway. It remains unclear if mitochondrial OM proteins are first extracted from the OM and delivered to the proteasome (indicated by the ?). It is possible that components are recruited to the mitochondrial surface to extract the protein or that the proteasome itself is recruited to the mitochondrial surface to facilitate protein turnover. The second pathway (dashed line) dictates that a fraction of newly synthesized mitochondrial precursor proteins will be ubiquitinated and degraded by the 26S proteasome in the cytosol before reaching the mitochondria. Precursor proteins that contain mutations or have been mistargeted may also be degraded in the cytosol. OM, mitochondrial outer membrane; IMS, mitochondrial intermembrane space.
